Transcription factor: PAX6 (paired box 6)
Species: Homo sapiens
Database: TRRUST v2
Content: regulatory links found by sentence-based text mining and checked by hand

Activated targets (5):
- FABP7 (fatty acid binding protein 7): PMID 22583899
- MET (MET proto-oncogene, receptor tyrosine kinase): PMID 19651775
- PCSK1 (proprotein convertase subtilisin/kexin type 1): PMID 19034419
- PROX1 (prospero homeobox 1): PMID 11554737
- SIX3 (SIX homeobox 3): PMID 11554737

Repressed targets (1):
- PDHX (pyruvate dehydrogenase complex component X): PMID 12783165

Targets, direction not stated (5):
- GCG (glucagon): PMID 21824252
- KRT12 (keratin 12): PMID 9856765
- MMP2 (matrix metallopeptidase 2): PMID 17047041
- ITGB1 (integrin subunit beta 1): PMID 10954416
- ITGA5 (integrin subunit alpha 5): PMID 10954416
